TMED10P1 (Homo sapiens): relations recorded in Comparative Toxicogenomics Database

TMED10P1 is affected by chloropicrin [PMID 26352163]; cyclosporin A [PMID 27989131]; sunitinib [PMID 31533062]; tunicamycin [PMID 29453283]; valproic acid [PMID 29154799].